1-deoxy-D-xylulose 5-phosphate:thiol sulfurtransferase
KEGG reaction R10247

Equation:
1-Deoxy-D-xylulose 5-phosphate + Iminoglycine + Thiocarboxy-[sulfur-carrier protein] <=> 2-[(2R,5Z)-2-Carboxy-4-methylthiazol-5(2H)-ylidene]ethyl phosphate + Sulfur-carrier protein + 2 H2O

Compounds:
H2O (C00001, H2O)
1-Deoxy-D-xylulose 5-phosphate (C11437, C5H11O7P)
Iminoglycine (C15809, C2H3NO2)
Sulfur-carrier protein (C15810, C4H7N2O3R)
Thiocarboxy-[sulfur-carrier protein] (C15814, C4H7N2O2SR)
2-[(2R,5Z)-2-Carboxy-4-methylthiazol-5(2H)-ylidene]ethyl phosphate (C20246, C7H10NO6PS)

Substrate-product pairs:
1-Deoxy-D-xylulose 5-phosphate / 2-[(2R,5Z)-2-Carboxy-4-methylthiazol-5(2H)-ylidene]ethyl phosphate (RC03096)
Iminoglycine / 2-[(2R,5Z)-2-Carboxy-4-methylthiazol-5(2H)-ylidene]ethyl phosphate (RC03097)
Sulfur-carrier protein / Thiocarboxy-[sulfur-carrier protein] (RC03461)

Pathways:
Thiamine metabolism (map00730)
Metabolic pathways (map01100)
Biosynthesis of cofactors (map01240)

Modules:
Thiamine biosynthesis, prokaryotes, AIR (+ DXP/tyrosine) => TMP/TPP (M00127)
Thiamine biosynthesis, prokaryotes, AIR (+ DXP/glycine) => TMP/TPP (M00895)

Enzymes:
thiazole synthase (EC 2.8.1.10)

Orthologs:
thiazole synthase (thiG, K03149): E. coli thiG

Cross-references:
RHEA: 26300
